Complex: Slx5-Slx8 SUMO-targeted ubiquitin ligase (STUbL) complex
Organism: Saccharomyces cerevisiae S288C
Complex Portal accession: CPX-3179
Assembly: Heterodimer

The Slx5-Slx8 complex is a heterodimeric ubiquitin ligase (E3) that recognizes sumoylated proteins and causes the transfer of ubiquitin from an E2 to its target, attaching polyubiquitin chains to it. The complex has DNA-binding activity and is involved in various cellular processes, including targeting poly-sumoylated proteins for degradation; DNA damage repair and genome stability. The complex is localized to the nucleus and has been implicated in protein quality control of nuclear proteins.

Gene Ontology: SUMO-targeted ubiquitin ligase complex (GO:0033768); nucleus (GO:0005634); ubiquitin-protein transferase activity (GO:0004842); double-stranded DNA binding (GO:0003690)

Components:
SLX5 (E3 ubiquitin-protein ligase complex SLX5-SLX8 subunit SLX5, UniProt P32828), 1 copy
SLX8 (E3 ubiquitin-protein ligase complex SLX5-SLX8 subunit SLX8, UniProt P40072), 1 copy

EC: 6.3.2.19
Evidence: physical interaction evidence used in manual assertion (ECO:0000353); intact:EBI-1567748
References: PMID 18032921, PMID 17020915, PMID 17728242, PMID 24018209